Organism: Homo sapiens
Source: HGNC, mainclass

Members (10):
- CACNA1A, CACNA1B, CACNA1C, CACNA1D, CACNA1E, CACNA1F, CACNA1G, CACNA1H, CACNA1I, CACNA1S

Category: Calcium voltage-gated channel alpha1 subunits